Or1e16 (MGI:MGI:102698)
GO-CAM causal activity model. Organism: Mus musculus.

Annotated activities:
- Or1e16 acts causally upstream of or within sensory perception of smell [sequence alignment: PMID 14611657]
- Or1e16 acts causally upstream of or within G protein-coupled receptor signaling pathway [sequence alignment: PMID 14611657]
- Or1e16 has olfactory receptor activity [sequence alignment: PMID 14611657]
Other statements:
- Or1e16 (located in membrane) [sequence alignment: PMID 14611657]